Pathway figure: KEGG pathway of carotenoid biosynthesis containing (A) abscisic-acid (ABA), and (B) strigolactones (SLs) biosynthetic pathways
Paper: Sequence Variants Linked to Key Traits in Interspecific Crosses between African and Asian Rice. Hayba Badro, et al. Plants (Basel). 2020 Dec;9(12):1653. PMC7761468, F2

Caption: KEGG pathway of carotenoid biosynthesis containing (A) abscisic-acid (ABA), and (B) strigolactones (SLs) biosynthetic pathways. KEGG pathway of carotenoid biosynthesis containing (A) abscisic-acid (ABA) biosynthetic pathway (dotted red box) and (B) strigolactones (SLs) biosynthetic pathway (dotted blue box), dotted green squares: precursors and substrates included in ABA and SLs biosynthesis pathway, solid blue square: OsNCED5 (1.13.11.51-dioxygenase) enzyme encoded by LOC107275952 and/or LOC107275432 genes carrying the trait-associated variants (TAVs) identified in this study, solid red square: CDD8 (1.13.11.69-synthase) enzyme encoded by D10 gene carrying the TAVs identified in this study, and orange squares: other enzymes involved in the pathway. Reprinted with permission from Kyoto Encyclopedia of Genes and Genomes (KEGG), http://www.kegg.jp/kegg/kegg1.html.
